Reaction: SGFRK-2,4-dinitrophenyl amide + 2-Aminobenzoyl-TSAVLQ = 2-Aminobenzoyl-TSAVLQSGFRK-2,4-dinitrophenyl amide + H2O
Not balanced or not checked.

The same reaction in each source database:
- SABIO-RK: H2O + 2-Aminobenzoyl-TSAVLQSGFRK-2,4-dinitrophenyl amide = SGFRK-2,4-dinitrophenyl amide + 2-Aminobenzoyl-TSAVLQ

Names: SARS coronavirus main proteinase
EC numbers: 3.4.22.69 (SARS coronavirus main proteinase)
Source identifiers: SABIO-RK 15947
MetaNetX MNXR195307
